# Module M61: transport

Organism: Bacillus subtilis subsp. subtilis str. 168
Source: Abasy Atlas
Method: natural decomposition of the regulatory network into locally independent modules

Genes:
- bceA: bacitracin export ATP-binding protein BceA
- bceB: bacitracin export permease protein BceB
- bceR: sensory transduction protein BceR

Enriched processes: transport (GO:0006810, q = 2.5e-02); response to antibiotic (GO:0046677, q = 5.1e-03)
